RAMP3
Organism: Homo sapiens
Identifier: O60896
Protein name: Receptor activity-modifying protein 3

Regulation collected from pathway and interaction resources:
ADM (Pro-adrenomedullin) activates RAMP3 [CellPhoneDB, CellTalkDB, Cellinker, Guide2Pharma, HINT, Reactome, connectomeDB2020; PMID 14712479, 27391260, 10347248, 11693189, 12565884, 15692146, 32296767, 30139742]
CALCA (Calcitonin) activates RAMP3 [CellTalkDB, Cellinker, Guide2Pharma, Reactome; PMID 30139742, 10347248, 11033437, 11693189, 12565884, 14722252, 15692146]
CALCA (Calcitonin gene-related peptide 1) activates RAMP3 [CellTalkDB, Cellinker, Guide2Pharma, Reactome; PMID 30139742, 10347248, 11033437, 11693189, 12565884, 14722252, 15692146]
ADM2 (Protein ADM2) activates RAMP3 [CellTalkDB, Cellinker, Guide2Pharma, HINT, Reactome, connectomeDB2020; PMID 27013657, 20596793, 21658025, 29059473, 32296767, 30139742]
CALCB (Calcitonin gene-related peptide 2) activates RAMP3 [CellTalkDB, Guide2Pharma, Reactome; PMID 26423127, 10347248, 11693189, 15692146]
IAPP (Islet amyloid polypeptide) activates RAMP3 [CellTalkDB, Fantom5, Guide2Pharma, HINT, Reactome, STRING, iTALK; PMID 25409149, 24169554, 37537379]
ADCYAP1 (Pituitary adenylate cyclase-activating polypeptide) acts on RAMP3 [CellTalkDB, Reactome; PMID 23745705]
AVP (Vasopressin-neurophysin 2-copeptin) acts on RAMP3 [CellTalkDB, Reactome; PMID 32196115]
CGA (Glycoprotein hormones alpha chain) acts on RAMP3 [CellTalkDB, Reactome; PMID 32196115]
CRH (Corticotropin-releasing hormone) acts on RAMP3 [CellTalkDB, Reactome; PMID 32196115]
DCLK3 (Serine/threonine-protein kinase DCLK3) acts on RAMP3 [Cellinker; PMID 30139742]
FSHB (Follitropin subunit beta) acts on RAMP3 [CellTalkDB, Reactome; PMID 32196115]
GCG (Pro-glucagon) acts on RAMP3 [CellTalkDB, Reactome; PMID 19886671]
GHRH (Somatoliberin) acts on RAMP3 [CellTalkDB, Reactome; PMID 32196115]
GIP (Gastric inhibitory polypeptide) acts on RAMP3 [CellTalkDB, Reactome; PMID 32196115]
INSL3 (Insulin-like 3) acts on RAMP3 [CellTalkDB, Reactome; PMID 32196115]
LHB (Lutropin subunit beta) acts on RAMP3 [CellTalkDB, Reactome; PMID 32196115]
NPS (Neuropeptide S) acts on RAMP3 [CellTalkDB, Reactome; PMID 32196115]
POMC (Pro-opiomelanocortin) acts on RAMP3 [CellTalkDB, Reactome; PMID 32196115]
PTH (Parathyroid hormone) acts on RAMP3 [CellTalkDB, Reactome; PMID 32196115]
PTH2 (Tuberoinfundibular peptide of 39 residues) acts on RAMP3 [CellTalkDB, Reactome; PMID 12446722]
PTHLH (Parathyroid hormone-related protein) acts on RAMP3 [CellTalkDB, Reactome; PMID 32196115]
RLN2 (Prorelaxin H2) acts on RAMP3 [CellTalkDB, Reactome; PMID 32196115]
RLN3 (Relaxin-3) acts on RAMP3 [CellTalkDB, Reactome; PMID 32196115]
SCT (Secretin) acts on RAMP3 [CellTalkDB, Reactome; PMID 32196115]
TSHB (Thyrotropin subunit beta) acts on RAMP3 [CellTalkDB, Reactome; PMID 32196115]
VIP (VIP peptides) acts on RAMP3 [CellTalkDB, Reactome; PMID 23745705]
MYC (Myc proto-oncogene protein) regulates transcription of RAMP3 [HTRIdb; PMID 18414489]
Small molecules without a cited paper, each acts on RAMP3: 2733335 [CancerDrugsDB]
Binding partners, no direction known: CALCR [HINT, HPRD; PMID 35324283, 37537379, 10385705]; CALCRL [HINT, HPMR, HPRD; PMID 11387328, 12093471, 12419522, 32296767]; HSPB3 [HPRD, SPIKE; PMID 16169070]; PDCD6IP [HPRD, SPIKE; PMID 16169070]

Intercellular roles and location: adhesion, cell adhesion, cell surface, extracellular, intracellular, plasma membrane, plasma membrane transmembrane, receptor, receptor regulator, transmembrane, transmembrane predicted